MNXR197814: D-lyxose ketol-isomerase

Reaction: keto-D-fructose = D-mannose
Mass and charge balanced.
Compounds:
- keto-D-fructose (MNXM1363863; chebi:48095), C6H12O6, charge 0, SMILES O=C(CO)[C@@H](O)[C@H](O)[C@H](O)CO
- D-mannose (MNXM1364107; chebi:4208), C6H12O6, charge 0, SMILES OC[C@H]1OC(O)[C@@H](O)[C@@H](O)[C@@H]1O
EC numbers: 5.3.1.15 (D-lyxose ketol-isomerase)

The same reaction in each source database:
- SABIO-RK 585: D-Mannose = D-Fructose
